L-2-Amino-4-chloropent-4-enoate (cpd02521) in ModelSEED biochemistry

formula C5H8ClNO2, charge 0, mass 149.0; SMILES C=C(Cl)C[C@H]([NH3+])C(=O)[O-]; InChIKey WLZNZXQYFWOBGU-BYPYZUCNSA-N

Synonyms: (2S)-2-azaniumyl-4-chloropent-4-enoate; (S)-2-Amino-4-chloro-4-pentenoic acid; 2-Amino-4-chloro-4-pentenoic acid; 2-amino-4-chloro-4-pentenoic acid; L-2-ammonio-4-chloropent-4-enoate

KEGG C04075; MetaCyc CPD-680; ChEBI 57555

Formed in:
- O2 + 2 H+ + Donor-H2 + 4-chloro-L-lysine <=> H2O + NH3 + Formaldehyde + L-2-Amino-4-chloropent-4-enoate + Sulfur-Acceptors (rxn54753)
Consumed in:
- H2O + L-2-Amino-4-chloropent-4-enoate <=> NH3 + H+ + Oxopent-4-enoate (rxn01897, EC 4.5.1.4)
- H2O + L-2-Amino-4-chloropent-4-enoate <=> NH3 + H+ + Cl- + Oxopent-4-enoate (rxn06188, EC 4.5.1.4)
- H2O + L-2-Amino-4-chloropent-4-enoate <=> NH3 + H+ + Cl- + 2-keto-4-pentenoate (rxn18962, EC 4.5.1.4)
- L-2-Amino-4-chloropent-4-enoate => H+ + Cl- + L-propargylglycine (rxn54754)